Ubiquitin-conjugating enzyme E2 K (gene UBE2K, UniProt P61086, HMDBP11993, locus 4p14); also called Huntingtin-interacting protein 2, Ubiquitin carrier protein, Ubiquitin-conjugating enzyme E2-25 kDa, Ubiquitin-protein ligase, HIP-2, Ubiquitin-conjugating enzyme E2(25K), Ubiquitin-conjugating enzyme E2-25K

Organism: Homo sapiens
EC: 2.3.2.23
Specific function: Accepts ubiquitin from the E1 complex and catalyzes its covalent attachment to other proteins. In vitro, in the presence or in the absence of BRCA1-BARD1 E3 ubiquitin-protein ligase complex, catalyzes the synthesis of 'Lys-48'-linked polyubiquitin chains. Does not transfer ubiquitin directly to but elongates monoubiquitinated substrate protein. Mediates the selective degradation of short-lived and abnormal proteins, such as the endoplasmic reticulum-associated degradation (ERAD) of misfolded lumenal proteins. Ubiquitinates huntingtin. May mediate foam cell formation by the suppression of apoptosis of lipid-bearing macrophages through ubiquitination and subsequence degradation of p53/TP53. Proposed to be involved in ubiquitination and proteolytic processing of NF-kappa-B; in vitro supports ubiquitination of NFKB1. In case of infection by cytomegaloviruses may be involved in the US11-dependent degradation of MHC class I heavy chains following their export from the ER to the cytosol. In case of viral infections may be involved in the HPV E7 protein-dependent degradation of RB1.

Reactions
Adenosine triphosphate + ubiquitin + protein lysine = Adenosine monophosphate + Pyrophosphate + protein N-ubiquityllysine (experimental data)

Pathways
protein ubiquitination; Ubiquitin mediated proteolysis (map04120)

Associated metabolites
Adenosine triphosphate; Adenosine monophosphate; Pyrophosphate

Gene Ontology
Biological process: protein K48-linked ubiquitination; ubiquitin-dependent protein catabolic process
Cellular component: cytoplasm
Molecular function: ATP binding; ubiquitin-ubiquitin ligase activity